Folate biosynthesis (pathway)

ModelSEED model template for fungi. Each reaction is followed by the functional roles that bring it into a model.

H2O + GTP => Formamidopyrimidine nucleoside triphosphate (rxn00302; conditional)
  requires: GTP cyclohydrolase I (EC 3.5.4.16) type 1 OR GTP cyclohydrolase I (EC 3.5.4.16) type 2
H2O + Formamidopyrimidine nucleoside triphosphate <=> Formate + H+ + 2,5-Diaminopyrimidine nucleoside triphosphate (rxn03419; conditional)
  requires: GTP cyclohydrolase I (EC 3.5.4.16) type 1 OR GTP cyclohydrolase I (EC 3.5.4.16) type 2
2,5-Diaminopyrimidine nucleoside triphosphate <=> 2,5-Diamino-6-(5'-triphosphoryl-3',4'-trihydroxy-2'-oxopentyl)- amino-4-oxopyrimidine (rxn03421; conditional)
  requires: GTP cyclohydrolase I (EC 3.5.4.16) type 1 OR GTP cyclohydrolase I (EC 3.5.4.16) type 2
2,5-Diamino-6-(5'-triphosphoryl-3',4'-trihydroxy-2'-oxopentyl)- amino-4-oxopyrimidine => H2O + 7,8-Dihydroneopterin 3'-triphosphate (rxn03174; conditional)
  requires: GTP cyclohydrolase I (EC 3.5.4.16) type 1 OR GTP cyclohydrolase I (EC 3.5.4.16) type 2
7,8-Dihydroneopterin 3'-triphosphate <=> Triphosphate + 6-Pyruvoyltetrahydropterin (rxn02986; conditional)
  requires: 6-pyruvoyl tetrahydrobiopterin synthase (EC 4.2.3.12)
NADP + 6-Lactoyl-5,6,7,8-tetrahydropterin <=> NADPH + H+ + 6-Pyruvoyltetrahydropterin (rxn02985; conditional)
  requires: Sepiapterin reductase (EC 1.1.1.153) OR sepiapterin reductase (EC 1.1.1.153) OR 6-pyruvoyltetrahydropterin 2'-reductase (EC 1.1.1.220)
L-Glutamine + Chorismate <=> L-Glutamate + ADC (rxn01257; conditional)
  requires: Para-aminobenzoate synthase, amidotransferase component (EC 2.6.1.85) OR Anthranilate synthase, amidotransferase component (EC 4.1.3.27) OR Para-aminobenzoate synthase, aminase component (EC 2.6.1.85)
ATP + L-Glutamate + Tetrahydrofolate => ADP + Phosphate + H+ + THF-L-glutamate (rxn00689; conditional)
  requires: Alternative Folylglutamate Synthase OR (Folylpolyglutamate synthase (EC 6.3.2.17) AND Dihydrofolate synthase (EC 6.3.2.12))
NADH + H+ + Dihydrobiopterin <=> NAD + Tetrahydrobiopterin (rxn01313; conditional)
  requires: Dihydropteridine reductase (EC 1.5.1.34) OR 6,7-dihydropteridine reductase (EC 1.5.1.34)
NADPH + H+ + Dihydrobiopterin <=> NADP + Tetrahydrobiopterin (rxn01314; conditional)
  requires: Dihydropteridine reductase (EC 1.5.1.34) OR 6,7-dihydropteridine reductase (EC 1.5.1.34)
NADP + Tetrahydrobiopterin <=> NADPH + H+ + 6-Lactoyl-5,6,7,8-tetrahydropterin (rxn01324; conditional)
  requires: Sepiapterin reductase (EC 1.1.1.153) OR sepiapterin reductase (EC 1.1.1.153)
NADP + H4MPT <=> NADPH + H+ + 7,8-Dihydromethanopterin (rxn02430; conditional)
ATP + L-Glutamate + Dihydropteroate => ADP + Phosphate + H+ + Dihydrofolate (rxn01603; conditional)
  requires: Folylpolyglutamate synthase (EC 6.3.2.17) AND Dihydrofolate synthase (EC 6.3.2.12)
ABEE + 6-hydroxymethyl dihydropterin <=> H2O + Dihydropteroate (rxn02200; conditional)
  requires: Dihydropteroate synthase (EC 2.5.1.15)
ABEE + 2-Amino-4-hydroxy-6-hydroxymethyl-7-8-dihydropteridinediphosphate => PPi + Dihydropteroate (rxn02201; conditional)
  requires: Dihydropteroate synthase (EC 2.5.1.15)
ATP + 6-hydroxymethyl dihydropterin <=> AMP + H+ + 2-Amino-4-hydroxy-6-hydroxymethyl-7-8-dihydropteridinediphosphate (rxn02503; conditional)
  requires: 2-amino-4-hydroxy-6-hydroxymethyldihydropteridine pyrophosphokinase (EC 2.7.6.3)
Dihydroneopterin <=> Glycolaldehyde + 6-hydroxymethyl dihydropterin (rxn02504; conditional)
  requires: Dihydroneopterin aldolase (EC 4.1.2.25)
3 H2O + 7,8-Dihydroneopterin 3'-triphosphate => 3 Phosphate + 2 H+ + Dihydroneopterin (rxn03167; conditional)
  requires: Alkaline phosphatase (EC 3.1.3.1) OR Putative DHNTP pyrophosphatase
H2O + Dihydroneopterin phosphate => Phosphate + Dihydroneopterin (rxn03168; conditional)
  requires: Dihydroneopterin triphosphate pyrophosphohydolase
H2O + 7,8-Dihydroneopterin 3'-triphosphate => PPi + H+ + Dihydroneopterin phosphate (rxn03173; conditional)
  requires: Dihydroneopterin triphosphate pyrophosphohydolase OR Dihydroneopterin triphosphate pyrophosphohydolase type 2
2 S-Adenosyl-L-methionine + 2,5-Diamino-6-(5'-triphosphoryl-3',4'-trihydroxy-2'-oxopentyl)- amino-4-oxopyrimidine <=> H2O + 2 S-Adenosyl-homocysteine + 2 H+ + 6-(3'-Triphosphoryl-1'-methylglyceryl)-7-methyl-7,8-dihydrobiopterin (rxn03471; gapfilling)
ADC => Pyruvate + H+ + ABEE (rxn03841; conditional)
  requires: Aminodeoxychorismate lyase (EC 4.1.3.38)
ATP + L-Glutamate + H4MPT <=> ADP + Phosphate + H+ + tetrahydrosarcinapterin (rxn10543; conditional)